DTTP biosynthesis in Colwellia psychrerythraea (strain 34H / ATCC BAA-681) (Vibrio psychroerythus)

Class: Pyrimidine metabolism

Member: Thymidylate synthase, gene thyA (CPS_3621), UniProt Q47Y31, EC 2.1.1.45
  dUMP + (6R)-5,10-methylene-5,6,7,8-tetrahydrofolate = 7,8-dihydrofolate + dTMP [RHEA:12104]
  Location: Cytoplasm
  Function: Catalyzes the reductive methylation of 2'-deoxyuridine-5'-monophosphate (dUMP) to 2'-deoxythymidine-5'-monophosphate (dTMP) while utilizing 5,10-methylenetetrahydrofolate (mTHF) as the methyl donor and reductant in the reaction, yielding dihydrofolate (DHF) as a by-product. This enzymatic reaction provides an intracellular de novo source of dTMP, an essential precursor for DNA biosynthesis.
  Evidence for the pathway: by sequence model
